Sco-GEM: D-glucuronate degradation II
Organism: Streptomyces coelicolor A3(2)
3 reactions and 2 genes.
The model file names no subsystems; reactions are grouped by the subsystem or pathway that their identifiers have in BiGG, VMH, KEGG or MetaCyc, so a group may be only a fragment of its pathway.

- beta-D-glucuronate + Nicotinamide adenine dinucleotide → D-glucaro-1,5-lactone + H+ + Nicotinamide adenine dinucleotide - reduced in the cytoplasm. D-glucuronate dehydrogenase (EC 1.1.1.203), encoded by G_SCO1896.
- D-glucaro-1,5-lactone → D-glucaro-1,4-lactone in the cytoplasm. Glucorolactone isomerase (spontaneous), no gene assigned.
- D-glucaro-1,4-lactone → 5-Dehydro-4-deoxy-D-glucarate + H+ in the cytoplasm. D-glucarolactone cycloisomerase (EC 5.5.1.27), encoded by SCO7570.

Genes: SCO7570, G_SCO1896